Causal activity model. Organism: Saccharomyces cerevisiae S288C.

Other statements:
- GID7 (located in peroxisome) [PMID 36164978]

Gene products: GID7

Model: enabled by GID7 Scer